Haloperidol
Cavia porcellus, Comparative Toxicogenomics Database, MeSH D006220

Haloperidol binds to protein:
- DRD2 (PMID 6147851)

Effects on cell and tissue processes:
- Haloperidol results in increased negative regulation of voltage-gated potassium channel activity involved in ventricular cardiac muscle cell action potential repolarization, in Heart (PMID 25822712)
